Threonine degradation

Source: MetaCrop pathway diagram (crop plants)
Compartment: cytosol

Processes:
1. L-glycine + acetaldehyde <=> L-threonine
   catalysed by: L-threonine aldolase (EC 4.1.2.5)
2. L-threonine => NH3 + 2-oxobutanoate
   catalysed by: threonine ammonia-lyase (EC 4.3.1.19)
